MNXR195227: 15850

Reaction: 2,3-dimethylsuccinate (MNXM1128755) [side 1] + 3 Na(+) (MNXM27) [side 1] = 2,3-dimethylsuccinate (MNXM1128755) [side 2] + 3 Na(+) (MNXM27) [side 2]
Mass and charge balanced. Transport between compartments.
Compounds:
- 2,3-dimethylsuccinate (MNXM1128755; chebi:191384), C6H8O4, charge -2, SMILES CC(C(=O)[O-])C(C)C(=O)[O-]
- Na(+) (MNXM27; chebi:29101), Na, charge 1, SMILES [Na+]

The same reaction in each source database:
- Rhea 72291: 2,3-dimethylsuccinate(out) + 3 Na(+)(out) = 2,3-dimethylsuccinate(in) + 3 Na(+)(in)
- SABIO-RK 15850#1 (15850): 3 Na+ [inside] + 2,3-Dimethylsuccinate [inside] <=> 3 Na+ [outside] + 2,3-Dimethylsuccinate [outside]
